RACGAP1
Organism: Homo sapiens
Identifier: Q9H0H5
Protein name: Rac GTPase-activating protein 1

Regulation collected from pathway and interaction resources:
- AURKB (Aurora kinase B) activates RACGAP1 [BioGRID, HINT, HPRD, HPRD-phos, PhosphoNetworks, PhosphoPoint, PhosphoSite, SIGNOR, SPIKE, Sparser, Wang, dbPTM, iPTMnet, phosphoELM; PMID 12689593, 18201571, 14744859, 17287340, 18669648, 19007248, 15108802, 19555392, 17178910, 15630414]
- PLK1 (Serine/threonine-protein kinase PLK1) activates RACGAP1 [DIP, HINT, HPRD, IntAct, Lit-BM-17, PhosphoSite, RLIMS-P, SIGNOR, Sparser, dbPTM, iPTMnet, phosphoELM; PMID 19468300, 19468302, 25486482, 27453045, 28692064, 30649923, 16565220, 17081983, 19007248, 19690332]
- CDK1 (Cyclin-dependent kinase 1) acts on RACGAP1 [HPRD, HPRD-phos, PhosphoSite, SPIKE, iPTMnet, phosphoELM; PMID 16565220, 16964243, 18201571, 18669648, 20068231]
- CHN2 (Beta-chimaerin) acts on RACGAP1 [ACSN, HPRD; PMID 12134164, 7673236, 11278894]
- MAP3K10 (Mitogen-activated protein kinase kinase kinase 10) acts on RACGAP1 [HPRD, PhosphoPoint, SPIKE; PMID 9427749, 16713569]
- AKT2 (RAC-beta serine/threonine-protein kinase) acts on RACGAP1 [PhosphoSite, iPTMnet; PMID 24019536]
- MAP3K4 (Mitogen-activated protein kinase kinase kinase 4) acts on RACGAP1 [HPRD, PhosphoPoint; PMID 9079650]
- PPP2CA (Serine/threonine-protein phosphatase 2A catalytic subunit alpha isoform) inhibits RACGAP1 [DEPOD, HPRD, SIGNOR, SPIKE; PMID 18201571]
- PPP2CB (Serine/threonine-protein phosphatase 2A catalytic subunit beta isoform) acts on RACGAP1 [DEPOD; PMID 18201571]
- PRC1 (Protein regulator of cytokinesis 1) inhibits RACGAP1 [HPRD, Wang; PMID 14744859]
- Signalling regulators without a cited paper, each activates RACGAP1: BIRC5, CDCA8, INCENP [Wang]
- Signalling regulators without a cited paper, each acts on RACGAP1: CHEK1 [HPRD, PhosphoSite, iPTMnet, phosphoELM]
- CUX1 (Homeobox protein cut-like 1) activates (majority of sources) or inhibits RACGAP1 [DoRothEA-A, ExTRI, HTRI, HTRIdb, Pavlidis2021, TFactS, TRRUST, DoRothEA confidence A; PMID 19015243, 21886810]
- CUX1 (Protein CASP) activates (majority of sources) or inhibits RACGAP1 [DoRothEA-A, ExTRI, HTRI, HTRIdb, Pavlidis2021, TFactS, TRRUST, DoRothEA confidence A; PMID 19015243, 21886810]
- E2F1 (Transcription factor E2F1) induces transcription of RACGAP1 [ARACNe-GTEx, DoRothEA-A, ExTRI, HTRI, HTRIdb, NTNU.Curated, Pavlidis2021, TFactS, TRRUST, DoRothEA confidence A; PMID 19015243, 21886810]
- E2F4 (Transcription factor E2F4) regulates transcription of RACGAP1 [HTRIdb, PAZAR, ReMap, DoRothEA confidence B; PMID 17531812]
- hsa-miR-192-5p targets the mRNA of RACGAP1 [miRTarBase; PMID 19074876]
- Small molecules without a cited paper, each acts on RACGAP1: 4212 [CancerDrugsDB]
- Phosphorylation at Ser144 by AURKB [HPRD, KEA, PhosphoNetworks, PhosphoSite, SIGNOR, phosphoELM; PMID 14744859, 18669648, 19007248]
- Phosphorylation at Thr145 by AURKB [HPRD, KEA, PhosphoSite, SIGNOR; PMID 14744859, 19007248]
- Phosphorylation at Ser149 by PLK1 [dbPTM; PMID 19468300]
- Phosphorylation at Ser157 by PLK1 [HPRD, PhosphoSite, RLIMS-P, SIGNOR, Sparser, dbPTM, phosphoELM; PMID 19468302, 30649923, 19007248, 19468300, 19690332]
- Phosphorylation at Ser164 by PLK1 [HPRD, PhosphoSite, RLIMS-P, dbPTM, phosphoELM; PMID 19468300, 16565220, 17081983, 19468302]
- Phosphorylation at Ser170 by PLK1 [HPRD, PhosphoSite, SIGNOR, dbPTM, phosphoELM; PMID 19468302, 16565220, 19007248, 19468300]
- Phosphorylation at Ser185 by AURKB [HPRD, KEA, PhosphoNetworks, PhosphoSite, SIGNOR, phosphoELM; PMID 14744859, 17287340]
- Phosphorylation at Thr186 by AURKB [HPRD, KEA, PhosphoSite, SIGNOR; PMID 14744859]
- Phosphorylation at Ser187 by AURKB [HPRD, KEA, PhosphoSite, SIGNOR, phosphoELM; PMID 14744859, 17287340]
- Phosphorylation at Ser203 by CHEK1 [HPRD, PhosphoSite, phosphoELM]
- Phosphorylation at Ser214 by PLK1 [HPRD, PhosphoSite, SIGNOR, phosphoELM; PMID 19468302]
- Phosphorylation at Thr249 by AURKB [PhosphoNetworks, PhosphoSite]; AKT2 [PhosphoSite]
- Phosphorylation at Thr260 by PLK1 [PhosphoSite, SIGNOR; PMID 19468302]
- Dephosphorylation at Ser387 by PPP2CA [DEPOD, SIGNOR; PMID 18201571]; PPP2CB [DEPOD; PMID 18201571]
- Phosphorylation at Ser387 by AURKB [HPRD, KEA, PhosphoNetworks, PhosphoSite, SIGNOR, Sparser, dbPTM, phosphoELM; PMID 12689593, 17178910]; PPP2CA [SIGNOR; PMID 18201571]
- Phosphorylation at Ser410 by AURKB [HPRD, KEA, phosphoELM; PMID 12689593, 15108802]
- Dephosphorylation at Thr588 by PPP2CA [DEPOD, SIGNOR; PMID 18201571]; PPP2CB [DEPOD; PMID 18201571]
- Phosphorylation at Thr588 by CDK1 [HPRD, PhosphoSite, phosphoELM; PMID 16565220, 16964243, 18201571, 18669648, 20068231]; PPP2CA [SIGNOR; PMID 18201571]
- Binding partners, no direction known: ECT2 [DIP, HINT, HPRD, IntAct, Lit-BM-17, SPIKE; PMID 19468300, 19468302, 22750944, 18201571, 25068414, 25486482]; GRB2 [DOMINO, NetPath, SPIKE; PMID 12577067]; KIF23 [HINT, HPRD, IntAct, Lit-BM-17, Wang; PMID 11782313, 18201571, 22580824, 26496610, 32203420, 33961781, 35271311, 11942621]; PPP2R5E [HPRD, Lit-BM-17, SPIKE; PMID 18201571]; PRSS23 [HPRD, SPIKE; PMID 16169070]; RAB11FIP3 [IntAct, SPIKE; PMID 18511905]; RACGAP1 [HINT, HPRD, NetPath; PMID 12432077, 23235882, 9822598, 12577067]; RND2 [HPRD, SPIKE; PMID 12590651, 16189514]; SLC26A8 [HPRD, Lit-BM-17; PMID 11278976]; TUBA4A [HPRD, SPIKE; PMID 11942621, 16189514]; TUBG1 [HPRD, SPIKE; PMID 11942621, 16713569]; VAV1 [HPRD, SPIKE; PMID 10748082, 16189514]; YWHAB [DOMINO, HINT, HPRD, IntAct, SPIKE; PMID 15324660, 17353931, 33961781, 35271311, 17145710]; YWHAG [DOMINO, HINT, HPRD, IntAct, SPIKE; PMID 15324660, 17353931, 26496610, 33961781, 35271311, 17145710]

Intercellular roles and location: intracellular, plasma membrane
NetPath pathways: Epidermal growth factor receptor (EGFR)